Curated chemical-gene interactions, Comparative Toxicogenomics Database
Organism: Homo sapiens

Interactions in context:
- [the compound binds to and results in increased activity of F2R protein] inhibits the reaction [CGB3 protein results in increased chemical synthesis of Progesterone] (PMID 22207716)

Compound: C186 65 (MeSH C090291)
